Pathway figure: Molecular interaction and biological pathways networks of regulated proteins in liver tumours of EGF transgenic mice
Paper: Proteome mapping of epidermal growth factor induced hepatocellular carcinomas identifies novel cell metabolism targets and mitogen activated protein kinase signalling events. Jürgen Borlak, et al. BMC Genomics. 2015;16(1):124. PMC4357185, Figure 5

Caption: Molecular interaction and biological pathways networks of regulated proteins in liver tumours of EGF transgenic mice. Cytoscape 3.0.2 with plugins (see section) are used to generate functionally grouped network of pathways. Grouping of significant pathway terms (p ≤ 0.05) were based on kappa score threshold of 0.4, initial group size of 2 and sharing group percentage of 50. The pathway network consisted of 47 significantly regulated proteins involved in distinct pathways which are colour-coded. Note, the three individual terms are grey-coloured. Up and down-regulated proteins are coded as orange and green small discs, respectively.
